P38G/D activation mediated cardiac hypertrophic growth
MKK6 deficiency promotes cardiac dysfunction through MKK3-p38γ/δ-mTOR hyperactivation. Rafael Romero-Becerra, et al. eLife. 2022;11:e75250. PMC9381040, F8

In a physiological context, MKK3-p38γ/δ pathway promotes normal cardiac growth through the activation of mammalian target of rapamycin (mTOR) signaling pathway. MKK6 deficiency stimulates the hyperactivation of MKK3-p38γ/δ and the consequent increase in mTOR activity, which drives increased cardiac hypertrophy.
